long-chain acyl-CoA synthetase 7 (long-chain acyl-CoA synthetase 7	, LACS7, UniProt Q8LKS5)

Organism: Arabidopsis thaliana
Cofactors: Magnesium
EC: 6.2.1.3

Function
Long-chain acyl-CoA synthetase 7 is an enzyme in the peroxisome that catalyzes a reaction in the fatty acid beta-oxidation I pathway whereby a 2,3,4-saturated fatty acid is converted into a 2,3,4-saturated fatty acyl CoA. It requires a magnesium ion as a cofactor.

Reactions catalysed
a 2,3,4- saturated fatty acid + Adenosine triphosphate + Coenzyme A => a 2,3,4-saturated fatty acyl CoA  + Pyrophosphate + Adenosine monophosphate